Possible Homo sapiens genes, matched automatically to the figure's text: STAT3, SOCS3, TG, JAK2
Possible Mus musculus genes, matched automatically to the figure's text: Stat3, Socs3, Tg, Acc, Jak2

Caption: Proposed mechanisms of kefir peptides-mediated modulation of the lipid metabolism pathway in 30% fructose-induced NAFLD mice. (a) High-dose fructose consumption resulted in leptin resistance, increasing the expression of LepR (OB-R) and SOCS-3 and blocking of the leptin signal. (b) The administration of kefir peptides reduced leptin resistance and activated JAK2 signal transduction through JAK2/STAT3 and JAK2/AMPK pathways to improve the NAFLD syndrome in the fructose-induced fatty liver disease model.
Paper: Kefir peptides prevent high-fructose corn syrup-induced non-alcoholic fatty liver disease in a murine model by modulation of inflammation and the JAK2 signaling pathway. H L Chen, et al. Nutr Diabetes. 2016 Dec;6(12):e237. PMC5223135, F4
Pathway figure: Proposed mechanisms of kefir peptides-mediated modulation of the lipid metabolism pathway in 30% fructose-induced NAFLD mice
